A KEGG ortholog group

Functional classification:
* KEGG Orthology (KO) > Not Included in Pathway or Brite > Unclassified: genetic information processing > Viral proteins

Name of this ortholog: Totiviridae coat protein
KEGG ortholog K27055
Symbol: gp1
